Automatic matches of the figure's words to Homo sapiens gene names (unchecked): PARP1, PARP2, PARP3, TIPARP, PARP6, PARP8, PARP10, PARP15, PARP4, TNKS, PARP14, PARP16, PARP11, PARP12, TNKS2, PARP9

Caption: The polyol pathway becomes highly active during hyperglycemia, leading to the massive production of NADH [,]. Consumption of NAD+ by PARPs results in NAD+ decline. During diabetes, accumulation of NADH and depletion of NAD+ leads to an increase in redox imbalance, which causes oxidative stress, decreased SIRT activity, decreased ATP production, and increased cell death.
Paper: Role of NAD+ in regulating cellular and metabolic signaling pathways. Sara Amjad, et al. Mol Metab. 2021 Jul;49:101195. PMC7973386, F5
Pathway figure: Polyol pathway becomes highly active during hyperglycemia, leading to the massive production of NADH
